Curated chemical-gene interactions, Comparative Toxicogenomics Database
Organism: Gallus gallus

Interactions in context:
- the compound inhibits the reaction [CPG-oligonucleotide results in increased expression of TLR21 mRNA] (PMID 23405061)
- the compound inhibits the reaction [Lipopolysaccharides results in increased expression of TLR4 mRNA] (PMID 23405061)
- [the compound co-treated with Pam(3)CSK(4) peptide] results in increased expression of TLR6 mRNA (PMID 23405061)
- [resiquimod co-treated with the compound] results in increased expression of TLR7 mRNA (PMID 23405061)

Effects on cell and tissue processes:
- the compound inhibits the reaction [daidzein results in increased positive regulation of cell population proliferation], in Chick Embryo, Embryonic Germ Cells, Cells, Cultured (PMID 16584897)
- the compound inhibits the reaction [Quercetin results in increased positive regulation of cell population proliferation], in Chick Embryo, Embryonic Germ Cells, Cells, Cultured (PMID 16584897)

Compound: N-(2-(4-bromocinnamylamino)ethyl)-5-isoquinolinesulfonamide (MeSH C063509)
